Organism: Escherichia coli (strain SE11)

Sub-pathway: S-adenosyl-L-methionine from L-methionine
Step 1 of 1: S-adenosylmethionine synthase, gene metK (ECSE_3210), UniProt B6I780, EC 2.5.1.6
  L-methionine + ATP + H2O = S-adenosyl-L-methionine + phosphate + diphosphate [RHEA:21080]
  Cofactors: Mg(2+), K(+)
  Location: Cytoplasm
  Function: Catalyzes the formation of S-adenosylmethionine (AdoMet) from methionine and ATP. The overall synthetic reaction is composed of two sequential steps, AdoMet formation and the subsequent tripolyphosphate hydrolysis which occurs prior to release of AdoMet from the enzyme.
  Evidence for the pathway: by sequence model

Pathway: S-adenosyl-L-methionine biosynthesis (amino-acid biosynthesis) in Escherichia coli (strain SE11).
